UCB interaction with neural plasma membrane (A) and pathways by which UCB may affect neuronal function (B)
The Evolving Landscape of Neurotoxicity by Unconjugated Bilirubin: Role of Glial Cells and Inflammation. Dora Brites. Front Pharmacol. 2012;3:88. PMC3361682, F2

Model of UCB interaction with neural plasma membrane (A) and pathways by which UCB may affect neuronal function (B). Cell membrane includes a bilayer of packed phospholipids, cholesterol, and integral proteins. (A) The inset represents a phospholipid of the outer membrane containing a phosphatidyl-glycerol polar (hydrophilic head) and two fatty acids (hydrophobic tails). The phosphate group is attached to the glycerol and form ester links with a variety of other molecules. UCB decreases phospholipid mobility and the polarity at carbon (C) 5, while increased it at C7, and less markedly at C12 and C16 (orange). The intercalation at C5 may trigger the release of phospholipids and cholesterol, as well as the externalization of the phosphatidylserine, a recognition signal for phagocytosis. (B) UCB-induced protein oxidation and lipid peroxidation may arise from increased reactive oxygen species (ROS) production. UCB impairs Mg2+-ATPase activity, responsible for the maintenance of phosphatidylserine in the inner leaflet, and Na+, K+-ATPase, which may trigger the intracellular intrusion of calcium (Ca2+). Opening of Ca2+channels, as well as the activation of NMDA receptors by UCB, recognized to modulate the exocytosis of glutamate, can also account to it. Changes in membrane polarity and fluidity, equally produced at the mitochondrial membrane by UCB, lead to the collapse in the mitochondrial transmembrane potential (ΔΨm), translocation of proapoptic Bax to the mitochondria, inhibition of cytochrome c oxidase activity (complex IV of the respiratory chain), and efflux of cytochrome c. Then, activation of caspases 3 and 9 (intrinsic apoptotic cascade) takes place, as well as UCB-induced activation of caspase-8 (extrinsic apoptotic cascade) and the cleavage of Bid into truncated Bid (tBid). Oxidation of GSH to GSSG and inability to be restored is associated with the increased ROS generation, which may determine DNA damage. DJ-1 that is early up-regulated, to diminish UCB-induced oxidative stress, is latter on oxidized and proteolitically degraded due to the reduced levels of GSH. Increased superoxide anion radical production and decreased NADPH upon exposure to UCB also account to the oxidative stress. Glycolysis upregulation by UCB lead to increased intracellular lactate content and inhibition of the pentose phosphate pathway (PPP), providing ATP to support the bioenergetic crisis. UCB-asscociated nitrosative stress derives from the increased expression of nNOS and generation of NO and cyclic guanosine 3′,5′-monophosphate (cGMP). Actually, NO signaling, c-Jun N-terminal kinases (JNK1/2) stimulation, activation of nuclear factor-kappaB (NF-κB) with translocation to the nucleus, ROS generation, and activation of caspases are key players in the induction of genes involved in UCB-induced neuronal demise by necrosis and apoptosis.

Possible Homo sapiens genes, matched automatically to the figure's text: C9, BAX, TRAF2, BID
